ANP32B (Homo sapiens): relations recorded in PhosphoSitePlus

ANP32B has its phosphorylation controlled by CSNK2A1 [PMID 16094384, 16674116, 17081983, 17178712, 18318008, 19130553 and 23 more].